Curated chemical-gene interactions, Comparative Toxicogenomics Database
Organism: Mus musculus

Interactions in context:
- the compound inhibits the reaction [[9,10-Dimethyl-1,2-benzanthracene co-treated with Tetradecanoylphorbol Acetate] results in decreased expression of BAX protein] (PMID 32662567)
- the compound inhibits the reaction [[9,10-Dimethyl-1,2-benzanthracene co-treated with Tetradecanoylphorbol Acetate] results in increased expression of BCL2 protein] (PMID 32662567)
- the compound inhibits the reaction [[9,10-Dimethyl-1,2-benzanthracene co-treated with Tetradecanoylphorbol Acetate] results in decreased expression of CASP3 protein] (PMID 32662567)
- the compound inhibits the reaction [[9,10-Dimethyl-1,2-benzanthracene co-treated with Tetradecanoylphorbol Acetate] results in decreased expression of CASP9 protein] (PMID 32662567)
- the compound inhibits the reaction [[9,10-Dimethyl-1,2-benzanthracene co-treated with Tetradecanoylphorbol Acetate] results in decreased activity of CAT protein] (PMID 32662567)
- the compound inhibits the reaction [[9,10-Dimethyl-1,2-benzanthracene co-treated with Tetradecanoylphorbol Acetate] results in increased expression of CCND1 mRNA] (PMID 32662567)
- the compound inhibits the reaction [[9,10-Dimethyl-1,2-benzanthracene co-treated with Tetradecanoylphorbol Acetate] results in increased expression of IL6 protein] (PMID 32662567)
- the compound inhibits the reaction [[9,10-Dimethyl-1,2-benzanthracene co-treated with Tetradecanoylphorbol Acetate] results in increased expression of NOS2 protein] (PMID 32662567)
- the compound inhibits the reaction [[9,10-Dimethyl-1,2-benzanthracene co-treated with Tetradecanoylphorbol Acetate] results in increased expression of PCNA mRNA] (PMID 32662567)
- the compound inhibits the reaction [[9,10-Dimethyl-1,2-benzanthracene co-treated with Tetradecanoylphorbol Acetate] results in increased expression of PTGS2 protein] (PMID 32662567)
- the compound inhibits the reaction [[9,10-Dimethyl-1,2-benzanthracene co-treated with Tetradecanoylphorbol Acetate] results in increased expression of TNF protein] (PMID 32662567)

Effects on cell and tissue processes:
- the compound inhibits the reaction [[[9,10-Dimethyl-1,2-benzanthracene co-treated with Tetradecanoylphorbol Acetate] affects glutathione metabolic process] which results in decreased abundance of Glutathione], in Skin (PMID 32662567)
- the compound inhibits the reaction [[[9,10-Dimethyl-1,2-benzanthracene co-treated with Tetradecanoylphorbol Acetate] affects L-ascorbic acid metabolic process] which results in decreased abundance of Ascorbic Acid], in Skin (PMID 32662567)
- the compound inhibits the reaction [[[9,10-Dimethyl-1,2-benzanthracene co-treated with Tetradecanoylphorbol Acetate] affects lipid catabolic process] which results in decreased abundance of Thiobarbituric Acid Reactive Substances], in Skin (PMID 32662567)
- the compound inhibits the reaction [[9,10-Dimethyl-1,2-benzanthracene co-treated with Tetradecanoylphorbol Acetate] results in decreased superoxide dismutase activity], in Skin (PMID 32662567)
- the compound inhibits the reaction [[[9,10-Dimethyl-1,2-benzanthracene co-treated with Tetradecanoylphorbol Acetate] affects vitamin E metabolic process] which results in decreased abundance of Vitamin E], in Skin (PMID 32662567)

Compound: beta-elemene (MeSH C445979)
